Equation: (2R)-1,2-dihydrovomilenine + NADP(+) = vomilenine + NADPH + H(+)
Left side:
- (2R)-1,2-dihydrovomilenine [1,2-dihydrovomilenine]: CHEBI:17372; formula C21H24N2O3, charge 0; SMILES C/C=C1/[C@@H](O)N2[C@H]3C[C@@]45c6ccccc6N[C@H]4[C@@H]2C[C@@H]1C3[C@H]5OC(C)=O
- NADP(+) [NADP(3−)]: CHEBI:58349; formula C21H25N7O17P3, charge -3; SMILES NC(=O)c1ccc[n+]([C@@H]2O[C@H](COP(=O)([O-])OP(=O)([O-])OC[C@H]3O[C@@H](n4cnc5c(N)ncnc54)[C@H](OP(=O)([O-])[O-])[C@@H]3O)[C@@H](O)[C@H]2O)c1
Right side:
- vomilenine: CHEBI:16408; formula C21H22N2O3, charge 0; SMILES C/C=C1/[C@@H](O)N2[C@H]3C[C@@H]1C1[C@@H](OC(C)=O)[C@@]4(C[C@@H]12)C3=Nc1ccccc14
- NADPH [NADPH(4−)]: CHEBI:57783; formula C21H26N7O17P3, charge -4; SMILES NC(=O)C1=CN([C@@H]2O[C@H](COP(=O)([O-])OP(=O)([O-])OC[C@H]3O[C@@H](n4cnc5c(N)ncnc54)[C@H](OP(=O)([O-])[O-])[C@@H]3O)[C@@H](O)[C@H]2O)C=CC1
- H(+) [hydron]: CHEBI:15378; formula H, charge 1; SMILES [H+]
Reaction SMILES (left to right): [H][C@@]12NC3=CC=CC=C3[C@]13C[C@H]1C([C@H]3OC(C)=O)[C@@]3([H])C[C@]2([H])N1[C@H](O)/C3=C/C.NC(=O)C1=CC=C[N+]([C@@H]2O[C@H](COP(=O)([O-])OP(=O)([O-])OC[C@H]3O[C@@H](N4C=NC5=C4N=CN=C5N)[C@H](OP(=O)([O-])[O-])[C@@H]3O)[C@@H](O)[C@H]2O)=C1>>[H][C@@]12C[C@@]3([H])/C4=N/C5=CC=CC=C5[C@]45C[C@@H](C1[C@H]5OC(C)=O)N3[C@H](O)/C2=C/C.NC(=O)C1=CN([C@@H]2O[C@H](COP(=O)([O-])OP(=O)([O-])OC[C@H]3O[C@@H](N4C=NC5=C4N=CN=C5N)[C@H](OP(=O)([O-])[O-])[C@@H]3O)[C@@H](O)[C@H]2O)C=CC1.[H+]
Status: approved, chemically balanced.

Enzymes curated in Swiss-Prot (1 proteins, 1 organisms):
- Rauvolfia serpentina (Serpentine wood) (Ophioxylon serpentinum): VR (P0DXJ3; physiological direction right-to-left; experimental; PMID:11937349, PMID:38212296)

Literature: PMID:11937349

Enzyme classification: EC 1.5.1.32, vomilenine reductase
Gene Ontology function: GO:0050624 vomilenine reductase activity
Cross-references: MetaCyc 1.5.1.32-RXN; KEGG R05878
Rhea entry RHEA:16409.
